Nfe2l2: innate immunity interactions
Curated in InnateDB. Organism: Mus musculus.

- Nfe2l2 binds to Marco promoter (transcriptional regulation; Marco DNA). chromatin immunoprecipitation assay, macrophage, PMID 21490276